flagellar motor switch protein FliG (fliG, PA1102)

Organism: Pseudomonas aeruginosa PAO1
Location: Cytoplasmic Membrane
Specific function: motor activity